Reaction: L-alanine (MNXM1105732) + 10 L-leucine (MNXM1106761) + L-histidine (MNXM1107769) + 3 L-proline (MNXM114) + 2 L-valine (MNXM199) + 3 glycine (MNXM29) + 2 L-serine (MNXM737787) + L-cysteine (MNXM738068) + L-methionine (MNXM738804) + L-glutamate (MNXM741173) + 2 L-tryptophan (MNXM741553) = TRNA charged with amino acids for peptide synthesis (MNXM729069) + 26 H2O (WATER)
Not balanced or not checked.
Compounds:
- L-alanine (MNXM1105732; chebi:57972), C3H7NO2, charge 0, SMILES C[C@H]([NH3+])C(=O)[O-]
- L-leucine (MNXM1106761; chebi:57427), C6H13NO2, charge 0, SMILES CC(C)C[C@H]([NH3+])C(=O)[O-]
- L-histidine (MNXM1107769; chebi:57595), C6H9N3O2, charge 0, SMILES [NH3+][C@@H](CC1=CNC=N1)C(=O)[O-]
- L-proline (MNXM114; chebi:60039), C5H9NO2, charge 0, SMILES O=C([O-])[C@@H]1CCC[NH2+]1
- L-valine (MNXM199; chebi:57762), C5H11NO2, charge 0, SMILES CC(C)[C@H]([NH3+])C(=O)[O-]
- glycine (MNXM29; chebi:57305), C2H5NO2, charge 0, SMILES [NH3+]CC(=O)[O-]
- L-serine (MNXM737787; chebi:33384), C3H7NO3, charge 0, SMILES [NH3+][C@@H](CO)C(=O)[O-]
- L-cysteine (MNXM738068; chebi:35235), C3H7NO2S, charge 0, SMILES [NH3+][C@@H](CS)C(=O)[O-]
- L-methionine (MNXM738804; chebi:57844), C5H11NO2S, charge 0, SMILES CSCC[C@H]([NH3+])C(=O)[O-]
- L-glutamate (MNXM741173; chebi:29985), C5H8NO4, charge -1, SMILES [NH3+][C@@H](CCC(=O)[O-])C(=O)[O-]
- L-tryptophan (MNXM741553; chebi:57912), C11H12N2O2, charge 0, SMILES [NH3+][C@@H](CC1=CNC2=C1C=CC=C2)C(=O)[O-]
- TRNA charged with amino acids for peptide synthesis (MNXM729069; biggM:peptide)
- H2O (WATER; mnx:WATER), H2O, charge 0, SMILES [H]O[H]

The same reaction in each source database:
- BiGG: L-Alanine + L-Cysteine + L-Glutamate + 3 Glycine + L-Histidine + 10 L-Leucine + L-Methionine + 3 L-Proline + 2 L-Serine + 2 L-Tryptophan + 2 L-Valine = 26 H2O H2O + TRNA charged with amino acids for peptide synthesis

Names: Epo degradation

Source identifiers: BiGG epo_degradation
MetaNetX MNXR105288
